Candidate Homo sapiens genes, from OCR of the figure and alias matching: HLA-DQA2, ARID4B, RNF115, ACACA, GPR3

Caption: Hypothesized D. tertiolecta G11_7 mutant fatty acid metabolic pathways. Enzyme names and intermediates are abbreviated in the figure. Validated overexpressed gene‐coding enzymes are shown in red colour font sitting on the pathway lines. Validated significantly increased intermediates are surrounded by red solid line rectangles, and decreased intermediates are surrounded by green solid line rectangles. The increased/decreased intermediates with a fold change ≥2 or ≤−2 are shown in a filled rectangles with red/green colour. The general three sources of acetyl‐CoA are 1, β‐oxidation, 2, glycolysis and 3: amino acid catabolism. The specific core pathways use solid arrows for one‐step reactions and dash arrows for multiple‐step reactions. The DCA treatment‐related pathways have two critical enzymes, PDH and PDK in pink prismatic and grey trapezoid shapes, respectively. Note: The above showed enzyme and intermediate abbreviations are listed below: BCA2, branched‐chain amino acid aminotransferase; BCKDH, branched‐chain ketoacid dehydrogenase; IVD, isovaleryl‐CoA dehydrogenase; MCCB, 3‐methylcrotonyl‐CoA carboxylase beta unit; ACCA: acetyl‐CoA C‐acetyltransferase; AMX1, copper amine oxidase family protein. PDHC, pyruvate dehydrogenase complex; PDK, pyruvate dehydrogenase kinase; FabD: malonyl‐CoA:acyl‐carrier‐protein transacylase; α‐KG, α‐ketoglutarate; Glu, Glutamate; Pro, Proline.
Paper: Elevated acetyl‐CoA by amino acid recycling fuels microalgal neutral lipid accumulation in exponential growth phase for biofuel production. Lina Yao, et al. Plant Biotechnol J. 2017 Apr;15(4):497-509. PMC5362678, F3
Pathway figure: Hypothesized D. tertiolecta G11_7 mutant fatty acid metabolic pathways
